Type: protein
Organism: Homo sapiens

Curated causal relations that act on it:
- SEMA5A (Semaphorin-5A) up-regulates the activity of [this protein] by binding.
  Evidence (PMID 15218527; Mus musculus, NIH-3T3 cell): [this protein] is a functional receptor for semaphorin 5A. Here we show that [this protein] is a high-affinity receptor specific for Sema5A. We further demonstrate that [this protein] activation by Sema5A mediates functional responses in [this protein]-expressing cells (either fibroblasts, epithelial and primary endothelial cells).

Regulated entity: PLXNB3
Identifier: Q9ULL4
Protein name: Plexin-B3